MNXR164841: reaction in the MetaNetX namespace

Reaction: a holo [BryD polyketide synthase] + bryostatin 0 = 3,5,7-trihydroxy-10-[(4Z)-4-(2-methoxy-2-oxoethylidene)-6-[(1E,6E)-8-methoxy-3,3-dimethyl-4,8-dioxo-6-[(2S,4R,5R)-2,4,5-trihydroxyhexyl]octa-1,6-dien-1-yl]oxan-2-yl]-8,8-dimethyl-9-oxodecanoyl-[BryD PKS]
Mass and charge balanced.
Compounds:
- a holo [BryD polyketide synthase] (MNXM1089687; metacycM:BryD-PKS), C14H25N3O8PS*2, charge -1, SMILES [*]N[C@@H](COP(=O)([O-])OCC(C)(C)[C@@H](O)C(=O)NCCC(=O)NCCS)C([*])=O
- bryostatin 0 (MNXM819386; metacycM:CPD-22159), C37H56O14, charge 0, SMILES COC(=O)/C=C1/C[C@H]2C[C@]3(O)O[C@H](C[C@@H](O)CC(=O)O[C@@H]([C@@H](C)O)C[C@@H]4C/C(=C\C(=O)OC)C[C@@](O)(O4)C(C)(C)/C=C/[C@@H](C1)O2)C[C@H](O)C3(C)C
- 3,5,7-trihydroxy-10-[(4Z)-4-(2-methoxy-2-oxoethylidene)-6-[(1E,6E)-8-methoxy-3,3-dimethyl-4,8-dioxo-6-[(2S,4R,5R)-2,4,5-trihydroxyhexyl]octa-1,6-dien-1-yl]oxan-2-yl]-8,8-dimethyl-9-oxodecanoyl-[BryD PKS] (MNXM743883; metacycM:Final-Intermediate-BryD-PKS), C51H81N3O22PS*2, charge -1, SMILES [*]N[C@@H](COP(=O)([O-])OCC(C)(C)[C@@H](O)C(=O)NCCC(=O)NCCSC(=O)C[C@H](O)C[C@H](O)C[C@H](O)C(C)(C)C(=O)CC1C/C(=C/C(=O)OC)CC(/C=C/C(C)(C)C(=O)C/C(=C/C(=O)OC)C[C@H](O)C[C@@H](O)[C@@H](C)O)O1)C([*])=O

The same reaction in each source database:
- MetaCyc RXN-20477: 3,5,7-trihydroxy-10-[(4Z)-4-(2-methoxy-2-oxoethylidene)-6-[(1E,6E)-8-methoxy-3,3-dimethyl-4,8-dioxo-6-[(2S,4R,5R)-2,4,5-trihydroxyhexyl]octa-1,6-dien-1-yl]oxan-2-yl]-8,8-dimethyl-9-oxodecanoyl-[BryD PKS] => bryostatin 0 + a holo [BryD polyketide synthase]
